A lipid-related gene of Rattus norvegicus (LIPID MAPS Proteome Database).

EC Number: 2.7.8.11
Summary: catalyzes the formation of phosphatidylinositol and CMP from CDP-diacylglycerol and myo-inositol [RGD, Feb 2006]
Catalytic Activity: CDP-diacylglycerol + myo-inositol = CMP + phosphatidyl-1D-myo-inositol. {ECO:0000269 PubMed:3032971, ECO:0000269 PubMed:7998949}.
Cofactor: Name=Mn(2+); Xref=ChEBI:CHEBI:29035; Evidence={ECO:0000269 PubMed:3032971, ECO:0000269 PubMed:7998949}; Name=Mg(2+); Xref=ChEBI:CHEBI:18420; Evidence={ECO:0000269 PubMed:3032971, ECO:0000269 PubMed:7998949}; Note=Divalent metal cations; Mn(2+) or Mg(2+) (PubMed:3032971). According to PubMed:7998949 the cofactor is Mn(2+), while Mg(2+) is much less effective. {ECO:0000269 PubMed:3032971, ECO:0000269 PubMed:7998949};
Function: Catalyzes the biosynthesis of phosphatidylinositol (PtdIns) as well as PtdIns:inositol exchange reaction. May thus act to reduce an excessive cellular PtdIns content. The exchange activity is due to the reverse reaction of PtdIns synthase and is dependent on CMP, which is tightly bound to the enzyme
Induction: Inhibited by PtdIns (product inhibition).
Similarity: Belongs to the CDP-alcohol phosphatidyltransferase class-I family
Subcellular Location: Endoplasmic reticulum membrane; Multi-pass membrane protein. Golgi apparatus membrane; Multi-pass membrane protein. Cell membrane; Multi-pass membrane protein. Membrane.
Tissue Specificity: Detected in liver (at protein level). Widely expressed. Highly expressed in the brain and kidney; lower levels in heart, spleen, lung, liver, skeletal muscle and testis
KEGG pathways: Glycerophospholipid metabolism; Inositol phosphate metabolism; Metabolic pathways; Phosphatidylinositol signaling system
Reactome pathways: Glycerophospholipid biosynthesis; Metabolism; Metabolism of lipids and lipoproteins; Phospholipid metabolism; Synthesis of PI
GO function: CDP-diacylglycerol-inositol 3-phosphatidyltransferase activity (IDA); alcohol binding (IPI); carbohydrate binding (IPI); diacylglycerol binding (IPI); manganese ion binding (IDA)
GO process: CDP-diacylglycerol metabolic process (IDA); phosphatidylinositol biosynthetic process (IDA)
GO component: Golgi apparatus (IEA); endoplasmic reticulum (IEA); integral component of membrane (ISS); plasma membrane (IEA)
Domains: CDP-alcohol phosphatidyltransferase; CDP-diacylglycerol-inositol 3-phosphatidyltransferase, eukaryote

Together, these records describe Cdipt, CDP-diacylglycerol--inositol 3-phosphatidyltransferase (Rattus norvegicus).